# Pld2, phospholipase D2 (Rattus norvegicus)

Lipid-related gene in the LIPID MAPS Proteome Database (LMP012470). Gene ID 25097. UniProt P70498.

Synonyms: Pldc;
Alternate names: phospholipase D2; PLD 2; PLD1C; rPLD2; choline phosphatase 2; phospholipase D gene 2; phosphatidylcholine-hydrolyzing phospholipase D2;
Map Location: 10q23.3-q24
EC Number: 3.1.4.4
Summary: catalyzes hydrolysis of phosphatidylcholine (PC) to phosphatidic acid and choline; involved in important cellular processes such as signal transduction, membrane trafficking, and mitosis regulation [RGD, Feb 2006]
Catalytic Activity: A phosphatidylcholine + H(2)O = choline + a phosphatidate.
Enzyme Regulation: Stimulated by phosphatidylinositol 4,5- bisphosphate and phosphatidylethanolamine. Inhibited by phosphatidylserine and by oleate. Is not responsive to ADP- ribosylation factor 1 (ARF1), nor to GTP-binding protein RhoA.
Function: May have a role in signal-induced cytoskeletal regulation and/or endocytosis
Ptm: Phosphorylated on Tyr-11; most likely by EGFR (By similarity). Phosphorylated by FGR. {ECO:0000250, ECO:0000269 PubMed:15282299}.
Similarity: Belongs to the phospholipase D family
Similarity: Contains 1 PH domain
Similarity: Contains 1 PX (phox homology) domain
Similarity: Contains 2 PLD phosphodiesterase domains
Subcellular Location: Membrane ; Peripheral membrane protein .
Subunit: Interacts with PIP5K1B and EGFR
Tissue Specificity: Expressed in brain, lung, heart, kidney, stomach, small intestine, colon, and testis, and at a much lower levels in thymus, liver and muscle.
KEGG pathways: cAMP signaling pathway; Endocytosis; Ether lipid metabolism; Fc gamma R-mediated phagocytosis; Glutamatergic synapse; Glycerophospholipid metabolism; GnRH signaling pathway; Metabolic pathways; Ras signaling pathway
GO function: N-acylphosphatidylethanolamine-specific phospholipase D activity (IEA); phosphatidylinositol binding (IEA); phospholipase D activity (IDA); protein kinase C binding (IPI)
GO process: neuron projection development (IMP); phospholipid catabolic process (IMP); positive regulation of cell adhesion (IMP); positive regulation of cell migration (IMP); positive regulation of mast cell degranulation (IMP); positive regulation of phosphatidylinositol 3-kinase signaling (IMP); positive regulation of receptor-mediated endocytosis (IMP); response to hydrogen peroxide (IMP); response to hypoxia (IDA); response to organic cyclic compound (IDA); response to peptide hormone (IMP)
GO component: caveola (IDA); Golgi apparatus (IDA); lamellipodium (IDA); nucleus (IDA); plasma membrane (IDA); sarcolemma (IDA)
Domains: Phospholipase D family; Phospholipase D, eukaryota; Phospholipase D-like domain; Phospholipase D/Transphosphatidylase; Phox homologous domain; Pleckstrin homology domain; Pleckstrin homology-like domain